# methionyl-tRNA synthetase 

Organism: Saccharomyces cerevisiae S288C

## Subunits
methionine--tRNA ligase MSM1 (MSM1, UniProt P22438), EC 6.1.1.10
methionine--tRNA ligase MES1 (MES1, UniProt P00958), EC 6.1.1.10. Catalyzes the attachment of methionine to tRNA(Met) in a two-step reaction: methionine is first activated by ATP to form Met-AMP and then transferred to the acceptor end of tRNA(Met).

## Reactions catalysed
Adenosine triphosphate + tRNA(Met) + Selenomethionine => Adenosine monophosphate + Pyrophosphate + Selenomethionyl-tRNA(Met)